GDF6
Organism: Homo sapiens
Protein name: Growth/differentiation factor 6

Receptors in cell-cell communication lists:
- BMPR1A (Bone morphogenetic protein receptor type-1A): listed by Baccin 2019 (via LIANA), CellCall (via LIANA), CellTalkDB, ConnectomeDB2025, EMBRACE (via LIANA), LRdb, NicheNet v1, NicheNet v2, OmniPath ligrecextra, Qiao 2014, Ramilowski 2015, connectomeDB2020, iTALK; secreted ligand; literature supported; stimulation; PMID 16049014, 9525338, 21702718
- BMPR1B (Bone morphogenetic protein receptor type-1B): listed by Baccin 2019 (via LIANA), CellCall (via LIANA), CellTalkDB, ConnectomeDB2025, EMBRACE (via LIANA), LRdb, NicheNet v1, NicheNet v2, OmniPath ligrecextra, Qiao 2014, Ramilowski 2015, connectomeDB2020, iTALK; secreted ligand; literature supported; predicted; PMID 9525338, 16049014, 21702718
- BMPR2 (Bone morphogenetic protein receptor type-2): listed by Baccin 2019 (via LIANA), CellCall (via LIANA), CellTalkDB, ConnectomeDB2025, EMBRACE (via LIANA), LRdb, NicheNet v1, NicheNet v2, OmniPath ligrecextra, Qiao 2014, Ramilowski 2015, connectomeDB2020, iTALK; secreted ligand; literature supported; stimulation; PMID 16049014, 9525338, 21702718, 16446785, 23331499, 18988627
- BMPR1A+BMPR2: listed by CellChatDB (via LIANA), CellChatDB v2, CellPhoneDB (via LIANA), CellPhoneDB v5, Cellinker (via LIANA), ICELLNET (via LIANA), ICELLNET v2, LIANA consensus, OmniPath ligrecextra; BMP signalling; secreted signaling; KEGG: hsa04350; Signaling by Growth differentiation factor; ligand-receptor; Cytokine: TGF; stimulation; PMID 26893264, 22710174, 27481709, 16049014, 9525338
- BMPR1B+BMPR2: listed by CellChatDB (via LIANA), CellChatDB v2, CellPhoneDB (via LIANA), CellPhoneDB v5, Cellinker (via LIANA), ICELLNET (via LIANA), ICELLNET v2, LIANA consensus, OmniPath ligrecextra; BMP signalling; secreted signaling; KEGG: hsa04350; Signaling by Growth differentiation factor; ligand-receptor; Cytokine: TGF; stimulation; PMID 26893264, 22710174, 27481709, 27252362, 16049014, 9525338
- ACVR2A+BMPR1B: listed by CellChatDB (via LIANA), CellPhoneDB (via LIANA), Cellinker (via LIANA), ICELLNET (via LIANA), LIANA consensus, OmniPath ligrecextra; stimulation; PMID 27252362, 26893264, 27481709
- ACVR2B+BMPR1B: listed by CellChatDB (via LIANA), CellPhoneDB (via LIANA), Cellinker (via LIANA), ICELLNET (via LIANA), LIANA consensus, OmniPath ligrecextra; stimulation; PMID 27252362, 26893264, 27481709
- ACVR2A+BMPR1A: listed by CellChatDB (via LIANA), CellPhoneDB (via LIANA), ICELLNET (via LIANA), LIANA consensus, OmniPath ligrecextra; stimulation; PMID 26893264, 27481709
- ACVR2B+BMPR1A: listed by CellChatDB (via LIANA), CellPhoneDB (via LIANA), ICELLNET (via LIANA), LIANA consensus
- BMPR1A+ACVR2A: listed by CellChatDB v2, CellPhoneDB v5, ICELLNET v2; BMP signalling; secreted signaling; KEGG: hsa04350; Signaling by Growth differentiation factor; ligand-receptor; Cytokine: TGF; PMID 26893264, 22710174, 27481709
- BMPR1B+ACVR2A: listed by CellChatDB v2, CellPhoneDB v5, ICELLNET v2; BMP signalling; secreted signaling; KEGG: hsa04350; Signaling by Growth differentiation factor; ligand-receptor; Cytokine: TGF; PMID 26893264, 22710174, 27481709
- BMPR1B+ACVR2B: listed by CellChatDB v2, CellPhoneDB v5, ICELLNET v2; BMP signalling; secreted signaling; KEGG: hsa04350; Signaling by Growth differentiation factor; ligand-receptor; Cytokine: TGF; PMID 26893264, 22710174, 27481709
- ACVR2A (Activin receptor type-2A): listed by ConnectomeDB2025, NicheNet v2; PMID 16049014, 21702718
- ACVR2B (Activin receptor type-2B): listed by ConnectomeDB2025, NicheNet v2; PMID 21702718
- BMPR1A+ACVR2B: listed by CellChatDB v2, ICELLNET v2; BMP signalling; secreted signaling; KEGG: hsa04350; Cytokine: TGF; PMID 26893264, 27481709